DUSP15 (dual specificity phosphatase 15)
Signalling relations curated in SPIKE. Organism: Homo sapiens.

- Interacts with: SLK [PMID 17474147]; ABL1 [PMID 17474147]; CRK [PMID 17474147]; SRC [PMID 17474147]; FYN [PMID 17474147]; GRB2 [PMID 17474147]; NCK1 [PMID 17474147]; MTTP [PMID 17474147]; PIK3R1 [PMID 17474147]; PLCG1 [PMID 17474147]; AHSA1 [PMID 17474147]; NCOA1 [PMID 17474147]